# Transferred to 7.2.2.5
EC 3.6.3.35
Class: Hydrolases > Acting on acid anhydrides > Acting on acid anhydrides to catalyse transmembrane movement of substances

Comment:
* Transferred entry: manganese-transporting ATPase. Now EC 7.2.2.5, manganese-transporting ATPase

History:
* EC 3.6.3.35 created 2000, deleted 2018
